SURF4: pathway-derived functional interactions
Reactome functional interaction network. Organism: Homo sapiens.

- SURF4 is functionally linked, without direction, to [same complex, shared input] ARCN1, ARF4, ARFGAP1, ARFGAP2, ARFGAP3, BNIP1, CENPE, COPA, COPB1, COPB2, COPE, COPG1, COPG2, COPZ1, COPZ2, GBF1, KIF11, KIF15, KIF18A, KIF22, KIF23, KIF26A, KIF2A, KIF2B, KIF2C, KIF3A, KIF3B, KIF3C, KIF4A, KIF4B, KIF5A, KIFAP3, KLC1, KLC2, NBAS, RAB1B, RACGAP1, RINT1, SEC22B, STX18, TMED10, TMED2, TMED3, TMED7, TMED9, USE1, ZW10.